# (Gal)1 (Glc)1 (LFuc)1 (S)1 (Cer)1
KEGG glycan G03225

## Properties
  Mass: 550.5 (Cer)
  Composition: (Gal)1 (Glc)1 (LFuc)1 (S)1 (Cer)1

## Cross-references
  CCSD
  GlyTouCan: G14344KX
  JCGGDB: JCGG-STR030122
